Signed pathway graph from BioCarta. Organism: Homo sapiens.

- I-kappa-B-alpha/RELA/p50/ubiquitin promotes (+) protein ubiquitination (process); degradation (process)
- beta-catenin/ubiquitin promotes (+) degradation (process); protein ubiquitination (process)
- ceramide activates or gives rise to (+) PI3K
- ceramide promotes (+) ceramide biosynthetic process (process)
- PI3K activates or gives rise to (+) PIP3
- CK-1 activates or gives rise to (+) DVL1
- CSNK2A1 activates or gives rise to (+) DVL1
- DKK1/LRP6/KRM2 is a complex of KREMEN2, LRP6, DKK1
- DKK2/LRP6/KRM2 is a complex of KREMEN2, LRP6, DKK2
- LRP6/FRIZZLED is a complex of FZD1, LRP6
- NAKED inhibits (-) DVL1
- PIP2 activates or gives rise to (+) PIP3
- PIP3 activates or gives rise to (+) PDPK1
- PDPK1 activates or gives rise to (+) AKT1
- RELA/p50 activates or gives rise to (+) RELA/p50
- RELA/p50 promotes (+) degradation (process)
- LPS/TLR4/TLR4/TIRAP/TOLLIP/MYD88/IRAK/PKR/MD-2/CD14/LBP is a complex of TLR4/TLR4/TIRAP/TOLLIP/MYD88/IRAK/PKR/MD-2, CD14/LBP, LPS
- LPS/TLR4/TLR4/TIRAP/TOLLIP/MYD88/IRAK/PKR/MD-2/CD14/LBP promotes (+) ceramide biosynthetic process (process)
- WNT/LRP6/FRIZZLED is a complex of WIF1, WNT1, LRP6/FRIZZLED
- WNT/LRP6/FRIZZLED activates or gives rise to (+) DVL1
- DVL1 activates or gives rise to (+) PPP2R5D
- PPP2R5D activates or gives rise to (+) AXIN1; AKT1
- AKT1 activates or gives rise to (+) IKKs; GSK3B
- IKKs promotes (+) protein ubiquitination (process)
- p50/RELA/I-kappa-B-alpha promotes (+) protein ubiquitination (process)
- beta-catenin/LEF1 is a complex of LEF1, CTNNB1
- beta-catenin/LEF1 activates transcription of (+) GJA1; CCND1
- beta-catenin/beta-TRCP is a complex of BTRC, CTNNB1
- beta-catenin/beta-TRCP promotes (+) protein ubiquitination (process)
- CTNNB1 is released or formed from AXIN/APC/beta-catenin
- CTNNB1 activates or gives rise to (+) PROC; AXIN1; CTNNB1
- AXIN/APC/beta-catenin is a complex of PROC, AXIN1, CTNNB1
- AXIN1 is released or formed from FRAT1, DVL1, GSK3B, AXIN/APC/beta-catenin
- AXIN1 activates or gives rise to (+) CTNNB1; PROC
- PROC is released or formed from AXIN/APC/beta-catenin
- PROC activates or gives rise to (+) CTNNB1; PROC; AXIN1

Genes (29): AKT1, APC, AXIN1, BTRC, CCND1, CD14, CSNK2A1, CTNNB1, DKK1, DKK2, DVL1, FRAT1, FZD1, GJA1, GSK3B, KREMEN2, LBP, LEF1, LRP6, MYD88, PDPK1, PPP2R5D, PROC, RELA, TIRAP, TLR4, TOLLIP, WIF1, WNT1

Pathway: inactivation of gsk3 by akt causes accumulation of b-catenin in alveolar macrophages